MNXR115869: reaction in the MetaNetX namespace

Reaction: FADH2 + an oxidized iron-sulfur protein = an oxidized flavoprotein (FAD) + a reduced iron-sulfur protein
Not balanced or not checked.
Compounds:
- FADH2 (MNXM1105762; chebi:58307), C27H33N9O15P2, charge -2, SMILES CC1=CC2=C(C=C1C)N(C[C@H](O)[C@H](O)[C@H](O)COP(=O)([O-])OP(=O)([O-])OC[C@H]1O[C@@H](N3C=NC4=C3N=CN=C4N)[C@H](O)[C@@H]1O)C1=C(N2)C(=O)NC(=O)N1
- an oxidized iron-sulfur protein (MNXM148932; metacycM:FeS-Proteins-Oxidized)
- an oxidized flavoprotein (FAD) (MNXM1364150; metacycM:Ox-FAD-Flavoproteins)
- a reduced iron-sulfur protein (MNXM5752; metacycM:FeS-Proteins-Reduced)

The same reaction in each source database:
- MetaCyc FAD-OX-RXN: a reduced flavoprotein (FADH2) + an oxidized iron-sulfur protein => an oxidized flavoprotein (FAD) + a reduced iron-sulfur protein + 2 H+
